Pathway: fatty acid biosynthesis
Organism: Nitrobacter hamburgensis (strain DSM 10229 / NCIMB 13809 / X14)

Class: Lipid metabolism

Member: Acyl carrier protein, gene acpP (Nham_2352), UniProt Q1QKV3
  Location: Cytoplasm
  Function: Carrier of the growing fatty acid chain in fatty acid biosynthesis.
  Evidence for the pathway: by sequence model
Member: 3-hydroxydecanoyl-[acyl-carrier-protein] dehydratase, gene fabA (Nham_0042), UniProt Q1QS54, EC 4.2.1.59, 5.3.3.14
  a (3R)-hydroxyacyl-[ACP] = a (2E)-enoyl-[ACP] + H2O [RHEA:13097]
  (3R)-hydroxydecanoyl-[ACP] = (2E)-decenoyl-[ACP] + H2O [RHEA:41860]
  (2E)-decenoyl-[ACP] = (3Z)-decenoyl-[ACP] [RHEA:23568]
  Location: Cytoplasm
  Function: Necessary for the introduction of cis unsaturation into fatty acids. Catalyzes the dehydration of (3R)-3-hydroxydecanoyl-ACP to E-(2)-decenoyl-ACP and then its isomerization to Z-(3)-decenoyl-ACP. Can catalyze the dehydratase reaction for beta-hydroxyacyl-ACPs with saturated chain lengths up to 16:0, being most active on intermediate chain length.
  Evidence for the pathway: by sequence model
